IMP biosynthesis via salvage pathway in Methanosalsum zhilinae (strain DSM 4017 / NBRC 107636 / OCM 62 / WeN5) (Methanohalophilus zhilinae)

Class: Purine metabolism

Sub-pathway: IMP from hypoxanthine
Step 1 of 1: Hypoxanthine/guanine phosphoribosyltransferase, gene hpt (Mzhil_1841), UniProt F7XQS2, EC 2.4.2.8
  IMP + diphosphate = hypoxanthine + 5-phospho-alpha-D-ribose 1-diphosphate [RHEA:17973]
  GMP + diphosphate = guanine + 5-phospho-alpha-D-ribose 1-diphosphate [RHEA:25424]
  Location: Cytoplasm
  Evidence for the pathway: by sequence model
